A biochemical reaction

Equation:
Oplophorus luciferin + Oxygen <=> Oxidized Oplophorus luciferin + hn + CO2

Compounds:
* Oxygen (C00007, O2)
* CO2 (C00011, CO2)
* hn (C00205)
* Oplophorus luciferin (C15037, C26H21N3O3)
* Oxidized Oplophorus luciferin (C15038, C25H21N3O3)

Substrate-product pairs:
* Oplophorus luciferin / Oxidized Oplophorus luciferin (RC00857)

Name of this reaction: oplophorus-luciferin:oxygen 2-oxidoreductase (decarboxylating)
KEGG reaction R07128

Enzymes:
* Oplophorus-luciferin 2-monooxygenase (EC 1.13.12.13)

Cross-references:
* RHEA: 20420
